Relations of Homo sapiens DDX59-AS1 in Comparative Toxicogenomics Database, through Pathway Commons
Pathway Commons computed the links between genes from records about chemicals. Many just mean that two genes share a chemical or a treatment in the cited papers.

DDX59-AS1 controls expression of DDX59 [PMID 33656867].
DDX59-AS1 is affected by BKM120 [PMID 36139627]; S-(1,2-dichlorovinyl)-L-cysteine [PMID 35811015]; bisphenol A [PMID 31715268]; hydroxyl [PMID 33656867]; lipopolysaccharide [PMID 35811015]; ozone [PMID 33656867]; sotorasib [PMID 36139627]; trametinib [PMID 36139627].